Dihydroorotase (gene PYRC, UniProt Q2GH90, HMDBP12485); also called DHOase

Organism: Ehrlichia chaffeensis str. Arkansas
EC: 3.5.2.3
Specific function: Catalyzes the reversible cyclization of carbamoyl aspartate to dihydroorotate.
Domains: Amidohydro_1 (PF01979)

Associated metabolites
Carbamoyl

Pathways
Biosynthesis of cofactors (map01240); Pyrimidine metabolism (map00240); UMP biosynthesis via de novo pathway

Gene Ontology
Biological process: 'de novo' UMP biosynthetic process
Molecular function: zinc ion binding; dihydroorotase activity

References
PMID 16482227